Data on one enzyme class from the literature (BRENDA) (part 1 of 2)
Reaction: ATP + 2'-deoxyadenosine = ADP + dAMP

Andersen, R.B.; Neuhard, J. Deoxynucleoside kinases encoded by the yaaG and yaaF genes of Bacillus subtilis. Substrate specificity and kinetic analysis of deoxyguanosine kinase with UTP as the preferred phosphate donor (2001), J. Biol. Chem., 276, 5518-5524.
Organisms: Bacillus subtilis
Substrates and products: GTP + 2'-deoxyadenosine -> GDP + 2'-deoxyadenosine 5'-phosphate; GTP + 2'-deoxycytidine -> GDP + 2'-deoxycytidine 5'-phosphate; substrate specificity, enzyme is specific for deoxyadenosine and deoxycytidine
Cofactors: GTP
Metals and ions: Mg2+ (required for activity)
Specific activity: 2.3 µmol/min/mg (dAdo/dCyd kinase in crude recombinant Escherichia coli cell extract, substrate 2'-deoxyadenosine or 2'-deoxycytidine)
pH optimum: 8.5 (assay at)
Temperature optimum: 37 °C (assay at)
Cloning: gene yaaF of the yaaG/yaaF operon, DNA and amino acid sequence determination and analysis, overexpression in Escherichia coli

Hong, Y.S.; Ma, G.T.; Ives, D.H. Directed mutagenesis of deoxyguanosine site at arginine 79 up-regulates turnover on deoxyadenosine kinase subunit of heterodimeric enzyme from Lactobacillus acidophilus R26 (1995), J. Biol. Chem., 270, 6602-6606.
Organisms: Lactobacillus acidophilus, Lactobacillus acidophilus ATCC 700396
Substrates and products: ATP + 2'-deoxyadenosine -> ADP + dAMP [Lactobacillus acidophilus, Lactobacillus acidophilus ATCC 700396]
Inhibitors (-): dATP [Lactobacillus acidophilus]
Ki: 0.001 mM for dATP (pH 8.0, 20°C, competitive vs. ATP) [Lactobacillus acidophilus]; 0.0014 mM for dATP (pH 8.0, 20°C, noncompetitive vs. deoxadenosine) [Lactobacillus acidophilus]
KM: 0.0028 mM for deoxyadenosine (pH 8.0, 20°C, recombinant dAK) [Lactobacillus acidophilus]; 0.0075 mM for deoxyadenosine (pH 8.0, 20°C, R79K mutant dAK) [Lactobacillus acidophilus]; 0.11 mM for ATP (pH 8.0, 20°C, R79K:dGK mutant dAK) [Lactobacillus acidophilus]; 0.11 mM for ATP (ATP in form of MgATP2-) [Lactobacillus acidophilus]; 0.15 mM for ATP (pH 8.0, 20°C, R79K mutant dAK) [Lactobacillus acidophilus]; 0.15 mM for ATP (ATP in form of MgATP2-) [Lactobacillus acidophilus]; 0.44 mM for ATP (pH 8.0, 20°C, recombinant dAK) [Lactobacillus acidophilus]; 0.44 mM for ATP (ATP in form of MgATP2-) [Lactobacillus acidophilus]
Variants: D78A (mutation on both subunits of dGK/dAK, 0.2% of wild-type dAK activity) [Lactobacillus acidophilus]; D78E (mutation on both subunits of dGK/dAK, 0.2% of wild-type dAK activity) [Lactobacillus acidophilus]; D78N (mutation on both subunits of dGK/dAK, 0.2% of wild-type dAK activity) [Lactobacillus acidophilus]; R79k (2 types of mutants, one bears the mutation on both the dAK and dGK subunits while the other, called R79K:dGK, has the mutation on the dGK subunit only, strong increase in dAK activity, activation of dAK by deoxyguanosine is nearly eliminated in the case of R79K:dGK, while for the tandem mutated R79K mutant a 30% inhibition is observed, inhibition by dATP is reduced) [Lactobacillus acidophilus]

Ikeda, S.; Ma, G.T.; Ives, D.H. Heterodimeric deoxynucleoside kinases of Lactobacillus acidophilus R-26: functional assignment of subunits using limited proteolysis controlled by end-product inhibitors (1994), Biochemistry, 33, 5328-5334.
Organisms: Lactobacillus acidophilus, Lactobacillus acidophilus ATCC 700396
Substrates and products: ATP + deoxyadenosine -> ADP + dAMP (enzyme exists in two heterodimeric complexes, complex I: deoxycytidine/deoxyadenosine kinase and complex II: deoxyguanosine/deoxyadenosine kinase) [Lactobacillus acidophilus, Lactobacillus acidophilus ATCC 700396]
Inhibitors (-): dATP (kinetic, mechanism, protects corresponding active site against trypsin inactivation) [Lactobacillus acidophilus]; dCTP (kinetic, mechanism, protects corresponding active site against trypsin inactivation, enhances inhibition by dATP) [Lactobacillus acidophilus]; dGTP (kinetic, mechanism, protects corresponding active site against trypsin inactivation, enhances inhibition by dATP) [Lactobacillus acidophilus]; Trypsin (substrates protect, end-products, i.e. dATP, dGTP or dCTP, protect corresponding active sites) [Lactobacillus acidophilus]
Subunits: dimer (1 * 27200 + 1 * 29000, heterodimers in quarternary structure, SDS-PAGE) [Lactobacillus acidophilus]; both kinase complex I, i.e. dCyd kinase/dAdo kinase I, and kinase complex II, i.e. dGuo kinase/dAdo kinase II, are heterodimers carrying distinct phosphorylation sites for two deoxynucleotide substrates on separate subunits [Lactobacillus acidophilus]
Molecular weight: 27200 Da (1 * 27200 + 1 * 29000, heterodimers in quarternary structure, SDS-PAGE) [Lactobacillus acidophilus]; 29000 Da (1 * 27200 + 1 * 29000, heterodimers in quarternary structure, SDS-PAGE) [Lactobacillus acidophilus]
Temperature optimum: 20 °C (assay at) [Lactobacillus acidophilus]
Stability: dATP stabilizes [Lactobacillus acidophilus]
Storage: dATP stabilizes during storage [Lactobacillus acidophilus]
Purification: affinity chromatography [Lactobacillus acidophilus]

Ma, G.T.; Hong, Y.S.; Ives, D.H. Cloning and expression of the heterodimeric deoxyguanosine kinase/deoxyadenosine kinase of Lactobacillus acidophilus R-26 (1995), J. Biol. Chem., 270, 6595-6601.
Organisms: Lactobacillus acidophilus, Lactobacillus acidophilus ATCC 700396
Natural substrates and products: ATP + deoxyadenosine -> ADP + 5'-dAMP (dGK/dAK plays an essential role in generating the dexyribonucleotide precursors, dGTP and dATP, for DNA metabolism) [Lactobacillus acidophilus, Lactobacillus acidophilus ATCC 700396]
Substrates and products: ATP + deoxyadenosine -> ADP + dAMP [Lactobacillus acidophilus, Lactobacillus acidophilus ATCC 700396]
Activators (+): deoxyguanosine (0.1 mM, 5fold activation of recombinant dAK) [Lactobacillus acidophilus]
Inhibitors (-): dATP (0.5 mM, 90% inhibition of recombinant dAK, end product inhibition) [Lactobacillus acidophilus]
Subunits: dGK/dAK is composed of 2 nonidentical subunits of approx. 26000 Da [Lactobacillus acidophilus]
Cloning: expression of dGK/dAK in Escherichia coli [Lactobacillus acidophilus]
Purification: recombinant dGK/dAK, dATP-Sepharose affinity chromatography [Lactobacillus acidophilus]

Drabikowska, A.K.; Halec, L.; Shugar, D. Purification and properties of adenosine kinase from rat liver: separation from deoxyadenosine kinase activity (1985), Z. Naturforsch. C, 40, 34-41.
Organisms: Rattus norvegicus
Substrates and products: ATP + deoxyadenosine -> ADP + dAMP
Source tissue: liver

Carson, D.A.; Kaye, J.; Seegmiller, J.E. Lymphospecific toxicity in adenosine deaminase deficiency and purine nucleoside phosphorylase deficiency: possible role of nucleoside kinase(s) (1977), Proc. Natl. Acad. Sci. USA, 74, 5677-5681.
Organisms: Homo sapiens
Source tissue: brain (low activity); granulocyte (peripheral from adult, very low activity); heart (low activity); kidney (low activity); liver; lung (low activity); lymphocyte (peripheral from adult); small intestine (low activity); spleen; thymus (highest activity)

Kierdaszuk, B.; Eriksson, S. Selective inactivation of the deoxyadenosine phosphorylating activity of pure human deoxycytidine kinase: stabilization of different forms of the enzyme by substrates and biological detergents (1990), Biochemistry, 29, 4109-4114.
Organisms: Homo sapiens
Natural substrates and products: ATP + deoxyadenosine -> ADP + 5'-dAMP (key anabolic enzyme for activation of purine and pyrimidine deoxyribonucleosides as well as cytosine arabinoside and other anti-tumour drugs)
Substrates and products: ATP + deoxyadenosine -> ADP + dAMP; ATP + deoxycytidine -> ADP + dCMP (deoxycytidine kinase is a multisubstrate enzyme that also phosphorylates deoxyadenosine, it exists in different conformational states with different substrate kinetic properties)
Inhibitors (-): CHAPS (at critical micelle concentration)
KM: kinetic study
Source tissue: spleen (leukemic)
Temperature optimum: 44 °C
Temperature range: 27-50 °C (approx. half-maximal activity at 27°C and 50°C)
Thermal stability: temperature stability of deoxyadenosine kinase activity differs appreciably from deoxycytidine kinase activity; 4 °C (half-life of deoxyadenosine kinase activity: 1.5 days); 37 °C (t1/2: 2 h, 1 mM ATP, 0.5 mM dTTP, 1 mM deoxyadenosine or 0.25 3-[(3-cholamidopropyl)dimethylamino]-1-propanesulfonate stabilize); 48 °C (inactivation of deoxyadenosine kinase activity); 50 °C (80% loss of activity)
Stability: stability of deoxyadenosine kinase activity differs appreciably from deoxycytidine kinase activity
Storage: 4°C, t1/2: 84 h with and t1/2: 32 h without addition of bovine serum albumin; ATP, dTTP, deoxyadenosine or CHAPS stabilizes at 4°C

Deibler, R.D.; Reznik, R.B.; Ives, D.H. Deoxynucleoside kinases from Lactobacilli. Separate interacting sites for deoxycytidine and deoxyadenosine (1977), J. Biol. Chem., 252, 8240-8244.
Organisms: Lactobacillus acidophilus
Reaction and mechanism: ATP + 2'-deoxyadenosine = ADP + dAMP (random sequential substrate addition)
Substrates and products: ATP + deoxyadenosine -> ADP + dAMP (enzyme bears two separate but interacting active sites for deoxyadenosine and deoxycytidine kinase activity); ATP + deoxycytidine -> ADP + dCMP
Metals and ions: Mg2+ (required for activity)
Activators (+): 2'-O-Cyclocytidine (activation); 5-Fluoro-2'-deoxycytidine (0.4 mM, 275% activation of deoxyadenosine phosphorylation, half-maximal activation at 0.028 mM); cytosine arabinoside (activation); deoxycytidine (30 mM, 584% activation of deoxyadenosine phosphorylation, half-maximal activation at 0.1 mM); deoxycytidine monophosphate (10 mM, 409% activation of deoxyadenosine phosphorylation, half-maximal activation at 1.6 mM); deoxyguanosine (5 mM, 330% activation of deoxyadenosine phosphorylation, half-maximal activation at 2.2 mM)
Inhibitors (-): adenine arabinoside; adenosine
KM: kinetic study
Temperature optimum: 20 °C (assay at)

Krygier, V.; Momparler, R.L. The regulatory properties of deoxyadenosine kinase (1968), Biochim. Biophys. Acta, 161, 578-580.
Organisms: Bos taurus
Substrates and products: ATP + deoxyadenosine -> ADP + dAMP (transfers a phospho group from specific nucleoside 5'-triphosphate donors to 5'-position of deoxyadenosine); ATP + deoxyadenosine -> ADP + dAMP (no activity with adenosine and guanosine); ATP + deoxyguanosine -> ADP + dGMP
Metals and ions: Mg2+ (required for activity)
Inhibitors (-): dADP (0.05 mM, 70% inhibition); dAMP (0.2 mM, 36% inhibition); dATP (0.05 mM, 68% inhibition); dCDP (0.001 mM, 60% inhibition); dCMP (0.01 mM, 88% inhibition); dCTP (0.0005 mM, 59% inhibition); deoxyguanosine (substrate deoxyadenosine); dGDP (0.2 mM, 46% inhibition); dGMP (0.5 mM, 32% inhibition); dGTP (0.2 mM, 64% inhibition); not inhibited by adenosine
KM: 5 mM for deoxyadenosine (pH 7.8, 37°C)
Specific activity: 0.00006 mmol/ml min
Source tissue: thymus
Temperature optimum: 37 °C (assay at)
Stability: glycerol, 50%, or dithiothreitol stabilizes
Purification: streptomycin sulfate, protamine sulfate, ammonium sulfate, Sephadex G-150

Streeter, D.G.; Simon, L.N.; Robins, R.K.; Miller, J.P. The phosphorylation of ribavirin by deoxyadenosine kinase from rat liver. Differentiation between adenosine and deoxyadenosine kinase (1974), Biochemistry, 13, 4543-4549.
Organisms: Rattus norvegicus
Substrates and products: ATP + 1-beta-D-ribofuranosyl-1,2,4-triazole-3-carboxamide -> ADP + 1-beta-D-ribofuranosyl-1,2,4-triazole-3-carboxamide 5'-monophosphate (trivial name ribavirin); ATP + adenosine -> ADP + AMP (kinetic data suggest that different catalytic sites of deoxyadenosine kinase or a different enzyme are responsible for deoxyadenosine and adenosine kinase activities); ATP + deoxyadenosine -> ADP + dAMP (no activity with cytidine, uridine, guanosine, deoxyguanosine and thymidine); ATP + ribavirin -> ?
Metals and ions: Mg2+ (required for activity)
Inhibitors (-): adenosine; deoxyadenosine (substrate ribavirin); p-chloromercuribenzoate (0.0007 mM, 50% inhibition of ribavirin and deoxadenosine kinase activity); ribavirin (deoxyadenosine as substrate)
Ki: 0.035 mM for adenosine (pH 7.5, 37°C, substrate deoxyadenosine); 0.057 mM for adenosine (pH 7.5, 37°C, substrate ribavirin); 0.97 mM for deoxyadenosine (pH 7.5, 37°C, substrate ribavirin); 2.5 mM for ribavirin (pH 7.5, 37°C, substrate deoxyadenosine)
KM: 0.5 mM for deoxyadenosine (pH 7.5, 37°C); 3.2 mM for ribavirin (pH 7.5, 37°C)
Specific activity: 0.06 µmol/min/mg (substrate ribavarin)
Localisation: soluble
Source tissue: liver
pH optimum: 7.5 (with deoxyadenosine and ribavirin as substrates)
pH range: 6-9 (approx. 30% of maximal activity at pH 6.0 and pH 9.0, respectively)
Temperature optimum: 37 °C (assay at)
Thermal stability: dithiothreitol protects against heat inactivation; 42 °C (first-order rate constant of inactivation: in the absence of dithiothreitol, 14.2/min, in the presence of 10 mM dithiothreitol, 6.82, substrate ribavirin)
Stability: dithiothreitol protects against heat inactivation, glycerol and dithiothreitol increase stability during storage
Purification: ammonium sulfate, Sephadex G-100, DEAE-cellulose, Sephadex G-75

Baxter, A.; Carswell, L.M.; Durham, J.P. Purification and detection of deoxyribonucleoside kinases [proceedings] (1977), Biochem. Soc. Trans., 5, 979-981.
Organisms: Bos taurus
Natural substrates and products: ATP + deoxyadenosine -> ADP + 5'-dAMP (involved in biosynthesis of nucleoside monophosphates from preformed deoxyribonucleosides)
Substrates and products: ATP + deoxyadenosine -> ADP + dAMP
Source tissue: thymus
Temperature optimum: 37 °C (assay at)
Purification: affinity chromatography on Cibacron Blue F3G-A

Ikeda, S.; Swenson, R.P.; Ives, D.H. Amino-terminal nucleotide-binding sequences of a Lactobacillus deoxynucleoside kinase complex isolated by novel affinity chromatography (1988), Biochemistry, 27, 8648-8652.
Organisms: Lactobacillus acidophilus
Substrates and products: ATP + deoxyadenosine -> ADP + dAMP
Purification: affinity chromatography

Krygier, V.; Momparler, R.L. Mammalian deoxynucleoside kinases. II. Deoxyadenosine kinase: purification and properties (1971), J. Biol. Chem., 246, 2745-2751.
Organisms: Bos taurus
Substrates and products: ATP + cytidine -> ADP + CMP (approx. 18% of activity with deoxyadenosine); ATP + deoxyadenosine -> ADP + dAMP; ATP + deoxycytidine -> ADP + dCMP (approx. 12% of activity with deoxyadenosine); ATP + deoxyguanosine -> ADP + dGMP; dTTP + deoxyadenosine -> dTDP + dAMP (75% of activity with ATP); GTP + deoxyadenosine -> GDP + dAMP; UTP + deoxyadenosine -> UDP + dAMP (90% of activity with ATP)
Metals and ions: Ca2+ (activation, can replace Mg2+); Mg2+ (required for activity); Mn2+ (activation, can replace Mg2+)
Inhibitors (-): Hg2+ (0.01 mM, 25% inhibition, 0.1 mM, almost complete inhibition)
Specific activity: 0.073 µmol/min/mg
Source tissue: thymus
Molecular weight: 63000 Da (gel filtration)
pH optimum: 7.5 (broad optimum, 10% difference in activity between pH 6.5 and pH 8.5)
pH range: 5.7-8.8 (approx. half-maximal activity at pH 5.7, approx. 80% of maximal activity at pH 8.8)
Temperature optimum: 37 °C (assay at)
Storage: -20°C, 60% glycerol, at least 3 months, slight loss of activity
Purification: streptomycin sulfate, protamine sulfate, ammonium sulfate, Sephadex G-150

Jenuth, J.P.; Mably, E.R.; Snyder, F.F. Modeling of purine nucleoside metabolism during mouse embryonic development. Relative routes of adenosine, deoxyadenosine, and deoxyguanosine metabolism (1996), Biochem. Cell Biol., 74, 219-225.
Organisms: Mus musculus
Natural substrates and products: ATP + deoxyadenosine -> ADP + 5'-dAMP (involved in nucleoside metabolism)
Substrates and products: ATP + deoxyadenosine -> ADP + dAMP
Specific activity: activity increases 5.4fold between days 7 and 9 of mouse embryonic development
Source tissue: embryo

Szabados, E.; Duggleby, R.G.; Christopherson, R.I. Metabolism of adenosine and deoxyadenosine by human erythrocytes and CCRF-CEM leukemia cells (1996), Int. J. Biochem. Cell Biol., 28, 1405-1414.
Organisms: Homo sapiens
Substrates and products: ATP + adenosine -> ADP + AMP; ATP + deoxyadenosine -> ADP + dAMP (enzyme has both adenosine kinase and deoxyadenosine kinase activity)
KM: 0.0049 mM for deoxyadenosine (pH 7.4, 37°C, CCRF-CEM leukemia cells); 0.029 mM for deoxyadenosine (pH 7.4, 37°C, erythrocyte)
Source tissue: CCRF-CEM cell; erythrocyte (very low activity)

Wang, L.; Westberg, J.; Bolske, G.; Eriksson, S. Novel deoxynucleoside-phosphorylating enzymes in mycoplasmas: evidence for efficient utilization of deoxynucleosides (2001), Mol. Microbiol., 42, 1065-1073.
Organisms: Acholeplasma laidlawii, Mycoplasma pneumoniae, Mycoplasmopsis arginini, Mycoplasma mycoides
Substrates and products: ATP + deoxyadenosine -> ADP + dAMP [Acholeplasma laidlawii, Mycoplasma mycoides, Mycoplasma pneumoniae, Mycoplasmopsis arginini]; ATP + deoxycytidine -> ADP + dCMP [Mycoplasma mycoides]; ATP + deoxyguanosine -> ADP + dGMP (approx. 40% of activity with deoxyadenosine) [Mycoplasma mycoides]; CTP + deoxyadenosine -> CDP + dAMP [Mycoplasma mycoides]; GTP + deoxyadenosine -> GDP + dAMP (10% of activity with ATP) [Mycoplasma mycoides]; TTP + deoxyadenosine -> TDP + dAMP [Mycoplasma mycoides]; UTP + deoxyadenosine -> UDP + dAMP [Mycoplasma mycoides]
KM: 0.011 mM for ATP (pH 7.6, 37°C, recombinant enzyme) [Mycoplasma mycoides]; 0.012 mM for deoxyadenosine (pH 7.6, 37°C, recombinant enzyme) [Mycoplasma mycoides]; 0.021 mM for deoxyguanosine (pH 7.6, 37°C, recombinant enzyme) [Mycoplasma mycoides]; 0.022 mM for CTP (pH 7.6, 37°C, recombinant enzyme) [Mycoplasma mycoides]; 0.063 mM for TTP (pH 7.6, 37°C, recombinant enzyme) [Mycoplasma mycoides]; 0.18 mM for UTP (pH 7.6, 37°C, recombinant enzyme) [Mycoplasma mycoides]; 0.18 mM for deoxycytidine (pH 7.6, 37°C, recombinant enzyme) [Mycoplasma mycoides]
kcat: 0.36 s-1 for UTP (pH 7.6, 37°C, recombinant enzyme) [Mycoplasma mycoides]; 0.61 s-1 for deoxyguanosine (pH 7.6, 37°C, recombinant enzyme) [Mycoplasma mycoides]; 0.62 s-1 for CTP (pH 7.6, 37°C, recombinant enzyme) [Mycoplasma mycoides]; 0.84 s-1 for ATP (pH 7.6, 37°C, recombinant enzyme) [Mycoplasma mycoides]; 1.23 s-1 for deoxycytidine (pH 7.6, 37°C, recombinant enzyme) [Mycoplasma mycoides]; 1.48 s-1 for deoxyadenosine (pH 7.6, 37°C, recombinant enzyme) [Mycoplasma mycoides]; 1.64 s-1 for TTP (pH 7.6, 37°C, recombinant enzyme) [Mycoplasma mycoides]
Subunits: dimer (2 * 27000, His-tagged enzyme, SDS-PAGE) [Mycoplasma mycoides]
Molecular weight: 27000 Da (2 * 27000, His-tagged enzyme, SDS-PAGE) [Mycoplasma mycoides]; 50000 Da (gel filtration) [Mycoplasma mycoides]
Cloning: expression in Escherichia coli [Mycoplasma mycoides]
Purification: recombinant His-tagged enzyme, metal affinity chromatography [Mycoplasma mycoides]

Park, I.; Kim, E.A.; Bang, K.S.; Kim, S.H.; Kim, G.N.; Lee, M.K.; Kil, J.O. Protein engineering of deoxynucleoside kinase from Lactobacillus acidophilus: effect of site-directed mutagenesis on microbial growth (2001), J. Food Sci. Nutr., 6, 79-81.
Organisms: Lactobacillus acidophilus, Lactobacillus acidophilus ATCC 700396
Variants: D84A (mutation in dGK of dAK/dGK, increase of dAK activity) [Lactobacillus acidophilus]; D84E (mutation in dGK of dAK/dGK, increase of dAK activity) [Lactobacillus acidophilus]; D84N (mutation in dGK of dAK/dGK, increase of dAK activity) [Lactobacillus acidophilus]

Krawiec, K.; Kierdaszuk, B.; Shugar, D. Inorganic tripolyphosphate (PPP(i)) as a phosphate donor for human deoxyribonucleoside kinases (2003), Biochem. Biophys. Res. Commun., 301, 192-197.
Organisms: Homo sapiens
Natural substrates and products: ATP + 2'-deoxyadenosine => ADP + 2'-deoxyadenosine 5'-phosphate; ATP + 2'-deoxycytidine => ADP + 2'-deoxycytidine 5'-phosphate
Substrates and products: no activity with diphosphate as phosphate donor, no activity with triphosphate and 2'-deoxyadenosine as substrates; triphosphate + 2'-deoxycytidine -> diphosphate + 2'-deoxycytidine 5'-phosphate
Cofactors: ATP; triphosphate is active with 2'-deoxycytidine, 40% of the activity with ATP, not with 2'-deoxyadenosine, no activity with diphosphate as phosphate donor
Metals and ions: Mg2+
Inhibitors (-): diphosphate (competitive inhibition)
Ki: 0.08 mM for diphosphate (pH 7.5, 37°C, with deoxyadenosine, versus ATP); 0.31 mM for diphosphate (pH 7.5, 37°C, with deoxycytidine, versus ATP or triphosphate)
KM: the reaction with triphosphate follows strict Michaelis-Menten kinetics, while ATP exhibits negative cooperativity; 0.007 mM for ATP (pH 7.5, 37°C, with deoxycytidine); 0.06 mM for ATP (pH 7.5, 37°C, with deoxyadenosine); 0.074 mM for Triphosphate (pH 7.5, 37°C, with deoxycytidine)
Specific activity: 0.007 µmol/min/mg (purified recombinant enzyme, substrates deoxycytidine and ATP); 0.43 µmol/min/mg (purified recombinant enzyme, substrates deoxyadenosine and ATP)
pH optimum: 7.5 (assay at)
Temperature optimum: 37 °C (assay at)

Krawiec, K.; Kierdaszuk, B.; Kalinichenko, E.N.; Rubinova, E.B.; Mikhailopulo, I.A.; Eriksson, S.; Munch-Petersen, B.; Shugar, D. Ability of adenosine-2'(3')-deoxy-3'(2')-triphosphates and related analogues to replace ATP as phosphate donor for all human and Drosphila melanogaster deoxyribonucleoside kinases (2003), Nucleosides Nucleotides Nucleic Acids, 22, 1525-1529.
Organisms: Homo sapiens
Natural substrates and products: ATP + 2'-deoxyadenosine -> ADP + 2'-deoxyadenosine 5'-phosphate; ATP + 2'-deoxycytidine -> ADP + 2'-deoxycytidine 5'-phosphate
Substrates and products: 2'-deoxyadenosine-3'-fluoro-3'-triphosphate + 2'-deoxyadenosine -> 2'-deoxyadenosine-3'-fluoro-3'-diphosphate + 2'-deoxyadenosine 5'-phosphate; 2'-deoxyadenosine-3'-fluoro-3'-triphosphate + 2'-deoxycytidine -> 2'-deoxyadenosine-3'-fluoro-3'-diphosphate + 2'-deoxycytidine 5'-phosphate; 2'-deoxyadenosine-3'-fluoroara-3'-triphosphate + 2'-deoxyadenosine -> 2'-deoxyadenosine-3'-fluoroara-3'-diphosphate + 2'-deoxyadenosine 5'-phosphate (low activity); 2'-deoxyadenosine-3'-fluoroara-3'-triphosphate + 2'-deoxycytidine -> 2'-deoxyadenosine-3'-fluoroara-3'-diphosphate + 2'-deoxycytidine 5'-phosphate (low activity); 2'-deoxyadenosine-3'-triphosphate + 2'-deoxyadenosine -> 2'-deoxyadenosine-3'-diphosphate + 2'-deoxyadenosine 5'-phosphate; 2'-deoxyadenosine-3'-triphosphate + 2'-deoxycytidine -> 2'-deoxyadenosine-3'-diphosphate + 2'-deoxycytidine 5'-phosphate; 3'-deoxyadenosine 2'-triphosphate + 2'-deoxyadenosine -> 3'-deoxyadenosine-2'-diphosphate + 2'-deoxyadenosine 5'-phosphate; 3'-deoxyadenosine 2'-triphosphate + 2'-deoxycytidine -> 3'-deoxyadenosine-2'-diphosphate + 2'-deoxycytidine 5'-phosphate; 3'-deoxyadenosine-3'-fluoro-2'-triphosphate + 2'-deoxyadenosine -> 3'-deoxyadenosine-3'-fluoro-2'-diphosphate + 2'-deoxyadenosine 5'-phosphate; 3'-deoxyadenosine-3'-fluoro-2'-triphosphate + 2'-deoxycytidine -> 3'-deoxyadenosine-3'-fluoro-2'-diphosphate + 2'-deoxycytidine 5'-phosphate; 3'-deoxyadenosine-3'-fluoroxylo-2'-triphosphate + 2'-deoxyadenosine -> 3'-deoxyadenosine-3'-fluoroxylo-2'-diphosphate + 2'-deoxyadenosine 5'-phosphate; 3'-deoxyadenosine-3'-fluoroxylo-2'-triphosphate + 2'-deoxycytidine -> 3'-deoxyadenosine-3'-fluoroxylo-2'-diphosphate + 2'-deoxycytidine 5'-phosphate
Cofactors: 2'-deoxyadenosine-3'-fluoro-3'-triphosphate (62% of the activity with ATP and deoxycytidine, 1.5% of the activity with ATP and deoxyadenosine); 2'-deoxyadenosine-3'-fluoroara-3'-triphosphate (59% of the activity with ATP and deoxycytidine, 1% of the activity with ATP and deoxyadenosine); 2'-deoxyadenosine-3'-triphosphate (73% of the activity with ATP and deoxycytidine, 6% of the activity with ATP and deoxyadenosine); 3'-deoxyadenosine-2'-triphosphate (97% of the activity with ATP and deoxycytidine, 60% of the activity with ATP and deoxyadenosine); 3'-deoxyadenosine-3'-fluoro-2'-triphosphate (66% of the activity with ATP and deoxycytidine, 4% of the activity with ATP and deoxyadenosine); 3'-deoxyadenosine-3'-fluoroxylo-2'-triphosphate (62% of the activity with ATP and deoxycytidine, 4% of the activity with ATP and deoxyadenosine); ATP
Metals and ions: Mg2+
Specific activity: 0.027 µmol/min/mg (substrate 2'-deoxycytidine and ATP); 0.54 µmol/min/mg (substrate 2'-deoxyadenosine and ATP)

Pol, E.; Wang, L. Kinetic mechanism of deoxyadenosine kinase from Mycoplasma determined by surface plasmon resonance technology (2006), Biochemistry, 45, 513-522.
Organisms: Mycoplasma mycoides
Substrates and products: ATP + deoxyadenosine -> ADP + dAMP; ATP + deoxycytidine -> ADP + dCMP; ATP + deoxyguanosine -> ADP + dGMP; CTP + deoxyadenosine -> CDP + dAMP; TTP + deoxyadenosine -> TDP + dAMP; UTP + deoxyadenosine -> UDP + dAMP
Cofactors: ATP
KM: 0.01 mM for deoxyadenosine (with ATP as phosphoryl donor, at room temperature in 0.01 M HEPES (pH 7.4) containing 0.15 M NaCl and 0.002 M MgCl2); 0.016 mM for ATP (with deoxyadenosine as phosphoryl acceptor, at room temperature in 0.01 M HEPES (pH 7.4) containing 0.15 M NaCl and 0.002 M MgCl2); 0.018 mM for deoxyadenosine (with CTP as phosphoryl donor, at room temperature in 0.01 M HEPES (pH 7.4) containing 0.15 M NaCl and 0.002 M MgCl2); 0.019 mM for deoxyguanosine (with CTP as phosphoryl donor, at room temperature in 0.01 M HEPES (pH 7.4) containing 0.15 M NaCl and 0.002 M MgCl2); 0.02 mM for deoxyguanosine (with ATP as phosphoryl donor, at room temperature in 0.01 M HEPES (pH 7.4) containing 0.15 M NaCl and 0.002 M MgCl2); 0.021 mM for CTP (with deoxyadenosine as phosphoryl acceptor, at room temperature in 0.01 M HEPES (pH 7.4) containing 0.15 M NaCl and 0.002 M MgCl2); 0.077 mM for TTP (with deoxyadenosine as phosphoryl acceptor, at room temperature in 0.01 M HEPES (pH 7.4) containing 0.15 M NaCl and 0.002 M MgCl2); 0.121 mM for deoxycytidine (with ATP as phosphoryl donor, at room temperature in 0.01 M HEPES (pH 7.4) containing 0.15 M NaCl and 0.002 M MgCl2); 0.135 mM for UTP (with deoxyadenosine as phosphoryl acceptor, at room temperature in 0.01 M HEPES (pH 7.4) containing 0.15 M NaCl and 0.002 M MgCl2); 0.146 mM for deoxycytidine (with CTP as phosphoryl donor, at room temperature in 0.01 M HEPES (pH 7.4) containing 0.15 M NaCl and 0.002 M MgCl2)

Sandrini, M.P.; Clausen, A.R.; On, S.L.; Aarestrup, F.M.; Munch-Petersen, B.; Piskur, J. Nucleoside analogues are activated by bacterial deoxyribonucleoside kinases in a species-specific manner (2007), J. Antimicrob. Chemother., 60, 510-520.
Organisms: Bacillus cereus
Substrates and products: ATP + 2',2'-difluorodeoxycytidine -> ADP + 2',2'-difluorodeoxycytidine 5'-phosphate (enzyme activates 2',2'-difluorodesoxycytidine in vivo); ATP + 2'-deoxyadenosine -> ADP + 2'-deoxyadenosine 5'-phosphate; ATP + 2'-deoxycytidine -> ADP + 2'-deoxycytidine 5'-phosphate; ATP + deoxyadenosine -> ADP + dAMP; ATP + deoxycytidine -> ADP + dCMP; ATP + gemcitabine -> ADP + ?
Cofactors: ATP
KM: 0.027 mM for 2'-deoxycytidine; 0.027 mM for deoxycytidine (in 50 mM Tris/HCl, pH 8.0, 10 mM dithiothreitol, 2.5 mM ATP, 2.5 mM MgCl2, 3 mg/ml of bovine serum albumin and 0.5 mM CHAPS); 0.0332 mM for 2'-deoxyadenosine; 0.0332 mM for deoxyadenosine (in 50 mM Tris/HCl, pH 8.0, 10 mM dithiothreitol, 2.5 mM ATP, 2.5 mM MgCl2, 3 mg/ml of bovine serum albumin and 0.5 mM CHAPS); 0.0335 mM for gemcitabine (in 50 mM Tris/HCl, pH 8.0, 10 mM dithiothreitol, 2.5 mM ATP, 2.5 mM MgCl2, 3 mg/ml of bovine serum albumin and 0.5 mM CHAPS); 0.0335 mM for 2',2'-difluorodeoxycytidine (ratio kcat/Km is 5100 per s and M)
kcat: 0.17 s-1 for gemcitabine (in 50 mM Tris/HCl, pH 8.0, 10 mM dithiothreitol, 2.5 mM ATP, 2.5 mM MgCl2, 3 mg/ml of bovine serum albumin and 0.5 mM CHAPS); 0.55 s-1 for deoxycytidine (in 50 mM Tris/HCl, pH 8.0, 10 mM dithiothreitol, 2.5 mM ATP, 2.5 mM MgCl2, 3 mg/ml of bovine serum albumin and 0.5 mM CHAPS); 1.22 s-1 for deoxyadenosine (in 50 mM Tris/HCl, pH 8.0, 10 mM dithiothreitol, 2.5 mM ATP, 2.5 mM MgCl2, 3 mg/ml of bovine serum albumin and 0.5 mM CHAPS)
Molecular weight: 26200 Da (SDS-PAGE)
Cloning: expressed in Escherichia coli; expression in Escherichia coli
Purification: glutathione Sepharose FF column chromatography; recombinant protein

Welin, M.; Wang, L.; Eriksson, S.; Eklund, H. Structure-function analysis of a bacterial deoxyadenosine kinase reveals the basis for substrate specificity (2007), J. Mol. Biol., 366, 1615-1623.
Organisms: Mycoplasma mycoides
Substrates and products: ATP + 1-beta-D-arabinofuranosyl cytosine -> ADP + 1-beta-D-arabinofuranosyl cytosine 5'-phosphate (3% relative activity compared to deoxyadenosine); ATP + 1-beta-D-arabinofuranosyl cytosine -> ADP + 1-beta-D-arabinofuranosyl cytosine 5'-phosphate (3% of the activity with 2'-deoxyadenosine); ATP + 1-beta-D-arabinofuranosyl uracil -> ADP + 1-beta-D-arabinofuranosyl uracil 5'-phosphate (0.3% of the activity with 2'-deoxyadenosine); ATP + 2',2'-difluoro-2'-deoxycytidine -> ADP + 2',2'-difluoro-2'-deoxycytidine monophosphate (20% relative activity compared to deoxyadenosine); ATP + 2',2'-difluoro-2'-deoxycytidine -> ADP + 2',2'-difluoro-2'-deoxycytidine 5'-phosphate (20% of the activity with 2'-deoxyadenosine); ATP + 2',2'-difluoro-2'-deoxyguanosine -> ADP + 2',2'-difluoro-2'-deoxyguanosine monophosphate (24% relative activity compared to deoxyadenosine); ATP + 2',2'-difluoro-2'-deoxyguanosine -> ADP + 2',2'-difluoro-2'-deoxyguanosine 5'-phosphate (24% of the activity with 2'-deoxyadenosine); ATP + 2',3'-dideoxyadenosine -> ADP + 2',3'-dideoxyadenosine monophosphate (1.5% relative activity compared to deoxyadenosine); ATP + 2',3'-dideoxyadenosine -> ADP + 2',3'-dideoxyadenosine 5'-monophosphate (1.5% of the activity with 2'-deoxyadenosine); ATP + 2',3'-dideoxycytidine -> ADP + 2',3'-dideoxycytidine 5'-monophosphate (0.1% of the activity with 2'-deoxyadenosine); ATP + 2',3'-dideoxyguanosine -> ADP + 2',3'-dideoxyguanosine 5'-monophosphate (0.5% of the activity with 2'-deoxyadenosine); ATP + 2',3'-dideoxyinoosine -> ADP + 2',3'-dideoxyinosine 5'-monophosphate (3.9% of the activity with 2'-deoxyadenosine); ATP + 2',3'-dideoxyinosine -> ADP + 2',3'-dideoxyinosine 5'-phosphate (3.9% relative activity compared to deoxyadenosine); ATP + 2'-deoxyadenosine -> ADP + 2'-deoxyadenosine 5'-phosphate; ATP + 2'-deoxycytidine -> ADP + 2'-deoxycytidine 5'-phosphate (81% of the activity with 2'-deoxyadenosine); ATP + 2'-deoxyguanosine -> ADP + 2'-deoxyguanosine 5'-phosphate (97% of the activity with 2'-deoxyadenosine); ATP + 2'-deoxyinosine -> ADP + 2'-deoxyinosine 5'-phosphate (116% of the activity with 2'-deoxyadenosine); ATP + 2'-deoxythymidine -> ADP + 2'-deoxythymidine 5'-phosphate (0.01% of the activity with 2'-deoxyadenosine); ATP + 2'-deoxyuridine -> ADP + 2'-deoxyuridine 5'-phosphate (0.9% of the activity with 2'-deoxyadenosine); ATP + 2'-fluoro-arabinosyl adenine -> ADP + 2'-fluoro-arabinosyl adenine monophosphate (15% relative activity compared to deoxyadenosine); ATP + 2'-fluoro-arabinosyl adenine -> ADP + 2'-fluoro-arabinosyl adenine 5'-monophosphate (15% of the activity with 2'-deoxyadenosine); ATP + 2-chloro-2'-deoxyadenosine -> ADP + 2-chloro-2'-deoxyadenosine monophosphate (111% relative activity compared to deoxyadenosine); ATP + 2-chloro-2'-deoxyadenosine -> ADP + 2-chloro-2'-deoxyadenosine 5'-phosphate (111% of the activity with 2'-deoxyadenosine); ATP + 9-beta-D-arabinofuranosyl adenine -> ADP + 9-beta-D-arabinofuranosyl adenine 5'-monophosphate (77% relative activity compared to deoxyadenosine); ATP + 9-beta-D-arabinofuranosyl adenine -> ADP + 9-beta-D-arabinofuranosyl adenine 5'-phosphate (77% of the activity with 2'-deoxyadenosine); ATP + 9-beta-D-arabinofuranosyl guanine -> ADP + 9-beta-D-arabinofuranosyl guanine 5'-monophosphate (6% relative activity compared to deoxyadenosine); ATP + 9-beta-D-arabinofuranosyl guanine -> ADP + 9-beta-D-arabinofuranosyl guanine 5'-phosphate (6% of the activity with 2'-deoxyadenosine); ATP + adenosine -> ADP + AMP (7.4% relative activity compared to deoxyadenosine); ATP + adenosine -> ADP + adenosine 5'-monophosphate (7.4% of the activity with 2'-deoxyadenosine); ATP + cytidine -> ADP + cytidine 5'-monophosphate (0.1% of the activity with 2'-deoxyadenosine); ATP + deoxyadenosine -> ADP + dAMP (100% activity); ATP + deoxycytosine -> ADP + dCMP (81% relative activity compared to deoxyadenosine); ATP + deoxyguanosine -> ADP + dGMP (97% relative activity compared to deoxyadenosine)
Substrates and products: ATP + deoxyinosine -> ADP + dIMP (116% relative activity compared to deoxyadenosine); ATP + deoxyuridine -> ADP + dUMP (0.9% relative activity compared to deoxyadenosine); ATP + guanosine -> ADP + GMP (5.5% relative activity compared to deoxyadenosine); ATP + guanosine -> ADP + guanosine 5'-monophosphate (5.5% of the activity with 2'-deoxyadenosine); ATP + inosine -> ADP + IMP (5.9% relative activity compared to deoxyadenosine); ATP + inosine -> ADP + inosine monophosphate (5.9% of the activity with 2'-deoxyadenosine); ATP + penciclovir -> ADP + ? (1.4% relative activity compared to deoxyadenosine); CTP + deoxyadenosine -> CDP + dAMP (57% activity compared to ATP); dATP + deoxyadenosine -> dADP + dAMP (2% activity compared to ATP); dCTP + deoxyadenosine -> dCDP + dAMP (106% activity compared to ATP); dTTP + deoxyadenosine -> dTDP + dAMP (44% activity compared to ATP); less than 1% activity with dGTP, deoxyuridine, deoxythymidine, 1-beta-D-arabinofuranosyl uracil, 2',3'-dideoxyguanosine, 2',3'-dideoxycytidine, cytidine, acyclovir, ganciclovir, 2'-deoxy-2'-fluoro-1-beta-D-arabinofuranosyl-5-iodouracil, and 5-fluoro-2'-deoxyuridine; UTP + deoxyadenosine -> UDP + dAMP (22% activity compared to ATP)
Cofactors: ATP
Inhibitors (-): dATP (feedback inhibitor); dCTP (feedback inhibitor)
Subunits: dimer (2 * 25000, Superdex 75 column gel filtration)
Molecular weight: 25000 Da (2 * 25000, Superdex 75 column gel filtration); 50000 Da (Superdex 75 column gel filtration)
Crystal structure: in complex with deoxyadenosine 5'-triphosphate and 2'-deoxycytidine 5'-triphosphate, as well as with products 2'-deoxycytidine 5'-phosphate and 2'-deoxycytidine 5'-diphosphate. Both deoxyadenosine 5'-triphosphate and 2'-deoxycytidine 5'-triphosphate bind to the enzyme in a feedback-inhibitory manner with the deoxyribonucleoside part in the deoxyribonucleoside binding site and the triphosphates in the P-loop. Superposition with human counterparts deoxyguanosine kinase and deoxycytidine kinase. Overall structures are very similar with a few amino acid alterations in the proximity of the active site; sitting drop vapour diffusion method using 24% (w/v) PEG 3350 and 0.2 M KSCN
Purification: Superdex 75 column gel filtration

Enzyme: EC 2.7.1.76: 2'-deoxyadenosine kinase.
Class: Transferases > Transferring phosphorus-containing groups > Phosphotransferases with an alcohol group as acceptor
Synonyms: dAdo/dCyd kinase, dAK, dCK, dCyd kinase/dAdo kinase I, deoxycytidine kinase/deoxyadenosine kinase, dCK/dAK, deoxyguanosine kinase/deoxyadenosine kinase, dGK/dAK, dGuo kinase/dAdo kinase II, kinase, deoxyadenosine (phosphorylating), More, purine-deoxyribonucleoside kinase
BRENDA pathways: purine metabolism; pyrimidine metabolism
KEGG pathways: Purine metabolism; Pyrimidine metabolism
MetaCyc pathways: adenine and adenosine salvage V; adenine and adenosine salvage VI; guanine and guanosine salvage III; nucleoside and nucleotide degradation (archaea); purine deoxyribonucleosides salvage; pyrimidine deoxyribonucleosides salvage; pyrimidine ribonucleosides salvage I
Andersen 2001, Protein: gene yaaF, yaaF encodes an enzyme with specificity for deoxyadenosine and deoxycytidine
Andersen 2001, Names used: dAdo/dCyd kinase
Hong 1995, Protein: LBA1949 (P0C1F9) [Lactobacillus acidophilus, Lactobacillus acidophilus ATCC 700396]
Ikeda 1994, Protein: strain R-26 [Lactobacillus acidophilus, Lactobacillus acidophilus ATCC 700396]
Ikeda 1994, Names used: dCyd kinase/dAdo kinase I [Lactobacillus acidophilus]; dGuo kinase/dAdo kinase II [Lactobacillus acidophilus]
Ma 1995, Protein: LBA1949 (P0C1F9) (strain R-26) [Lactobacillus acidophilus, Lactobacillus acidophilus ATCC 700396]
Ma 1995, Names used: deoxycytidine kinase/deoxyadenosine kinase, dCK/dAK [Lactobacillus acidophilus]; deoxyguanosine kinase/deoxyadenosine kinase, dGK/dAK [Lactobacillus acidophilus]
Drabikowska 1985, Names used: enzyme may be identical with EC 2.7.1.20, i.e. adenosine kinase
Carson 1977, Protein: newborn
Krygier 1968, Protein: calf
Krygier 1968, Names used: may be identical with EC 2.7.1.113, i.e. deoxyguanosine kinase
Szabados 1996, Names used: enzyme may be identical with EC 2.7.1.20, i.e. adenosine kinase
Wang 2001, Protein: subspecies mycoides SC [Mycoplasma mycoides]
Park 2001, Protein: LBA1949 (P0C1F9) [Lactobacillus acidophilus, Lactobacillus acidophilus ATCC 700396]
Krawiec 2003a, Names used: dCK
Krawiec 2003b, Names used: dCK
Pol 2006, Protein: subspecies Mycoplasma mycoides mycoides strain SC
Pol 2006, Names used: dAK
Sandrini 2007a, Protein: dak (Q0H0H5)
Sandrini 2007a, Names used: dAK
Welin 2007, Protein: dGUOK (Q93IG4) (subspecies Mycoplasma mycoides mycoides)
Welin 2007, Names used: dAK